Pathway figure: Illustration of cytokine-mediated neuroinflammatory pathways linking gut–brain axis (GBA) dysfunction to Alzheimer’s disease (AD) pathology
Paper: The Immuno-Glial Connectome in Alzheimer’s Disease: Integrating Central and Peripheral Inflammatory Networks. Prarthana Kalerammana Gopalakrishna, et al. Cell Mol Neurobiol. 2026 Dec;46(NA). PMC12891327, F4
Possible Homo sapiens genes, matched automatically to the figure's text: TNF, NLRP3, TREM2, MTOR

Caption: Illustration of cytokine-mediated neuroinflammatory pathways linking gut–brain axis (GBA) dysfunction to Alzheimer’s disease (AD) pathology. Gut microbiota dysbiosis reduces short-chain fatty acids (SCFAs) and increases intestinal permeability, facilitating lipopolysaccharide (LPS) leakage into circulation and blood–brain barrier (BBB) disruption. Translocated LPS activates glial cells and promotes pro-inflammatory cytokine release (IL-1β, TNF-α, IL-6, IL-8, IFN-γ) through NF-κB, NLRP3, RAGE, and TRAIL signaling, leading to Aβ plaque deposition, tau hyperphosphorylation, and neuronal injury. In contrast, anti-inflammatory cytokines (IL-4, IL-10, TGF-β, IL-2, IL-3) modulate immune homeostasis via TREM2, PD-1/PD-L1, PI3K/Akt/mTOR, and cGAS–STING pathways. The imbalance between these signaling cascades drives chronic neuroinflammation and accelerates AD progression. Aβ amyloid-β, NF-κB nuclear factor kappa B, NLRP3 NOD-like receptor protein 3, RAGE receptor for advanced glycation end-products, TRAIL TNF-related apoptosis-inducing ligand; TREM2, triggering receptor expressed on myeloid cells 2; PD-1, programmed cell death protein 1; PD-L1, programmed death-ligand 1; PI3K, phosphoinositide 3-kinase, mTOR mechanistic target of rapamycin, cGAS cyclic GMP–AMP synthase, STING stimulator of interferon genes, IL interleukin, TNF-α tumor necrosis factor alpha, IFN-γ interferon gamma, TGF-β transforming growth factor beta
